Curated chemical-gene interactions, Comparative Toxicogenomics Database
Organism: Cricetulus griseus

The compound results in increased phosphorylation of protein:
- H2AX (PMID 24743697)

Compound: Topotecan (MeSH D019772)
